Organism: Staphylococcus capitis SK14
Source: RegPrecise 3
Regulator type: RNA regulatory element
Size: 2 genes in 2 operons
Method: comparative genomics reconstruction; positions are relative to the first gene's start codon

Regulated operons:
- tyrS. Element: ATATGTTTTGGATAC... at -367 (score 83.2). Genes: tyrS (STACA0001_0623): Tyrosyl-tRNA synthetase (EC 6.1.1.1).
- tyrS. Element: ATTTATTGCAATGAA... at -267 (score 104.4). Genes: tyrS (STACA0001_0751): Tyrosyl-tRNA synthetase (EC 6.1.1.1).

Regulon: T-box(Tyr) regulon
Biological process: Amino acid metabolism
Effector: Tyr-tRNA
Regulator family: RF00230
Regulog: T-box(Tyr) - Staphylococcaceae
